Tenascin-C complex
Organism: Gallus gallus
Complex Portal accession: CPX-7404
Also called: Cytotactin complex; Hexabrachion complex
Assembly: Homohexamer

A matricellular glycoprotein complex of the extracellular matrix found in the basement membrane of many cell types. Its expression is highly specific and restricted in space and time: it is expressed transiently in many developing organs and persists in the adult mainly in a few structures bearing high tensile stress, such as tendons, ligaments, and the smooth muscle walls of arteries.

Properties: Dimer of tetramers forming six-armed structures, called hexabrachions. Subunits are disulphide-linked to each other within their N-terminal domains. A homotrimer may be formed in the triple coiled-coil region and may be stabilized by disulfide rings at both ends. Two of such half-hexabrachions may be disulfide linked within the central globule.

Gene Ontology: tenascin complex (GO:0090733); regulation of cell adhesion (GO:0030155); basement membrane (GO:0005604); extracellular matrix (GO:0031012)

Components:
1. TNC (Tenascin, UniProt P10039), 6 copies

Evidence: biological system reconstruction evidence based on inference from background scientific knowledge used in manual assertion (ECO:0005547)
References: PMID 2428505